MNXR180975: D-arabinose 1-dehydrogenase [NAD(P)]

Reaction: H(+) + NADPH + D-arabinono-1,4-lactone = alpha-D-arabinopyranose + NADP(+)
Mass and charge balanced.
EC numbers: 1.1.1.117 (D-arabinose 1-dehydrogenase [NAD(P)(+)])

The same reaction in each source database:
- ModelSEED rxn35587 (D-arabinose 1-dehydrogenase [NAD(P)]; 1.1.1.117-RXN.c.metaexp.CPD-12047_NADP_NADPH; D-arabinose 1-dehydrogenase [NAD(P)+]; D-arabinose:NAD(P)+ 1-oxidoreductase): NADP + alpha-D-arabinopyranose = NADPH + H+ + D-Arabinono-1,4-lactone
